Reaction: NADH (MNXM10) + CO2 (MNXM13) + H(+) (MNXM1) + 2-Oxo-8-methylthiooctanoic acid (MNXM3821) = 3-(5'-Methylthio)pentylmalic acid (MNXM5506) + NAD(+) (MNXM8)
Mass and charge balanced.
Compounds:
- NADH (MNXM10; chebi:57945), C21H27N7O14P2, charge -2, SMILES NC(=O)C1=CN([C@@H]2O[C@H](COP(=O)([O-])OP(=O)([O-])OC[C@H]3O[C@@H](N4C=NC5=C4N=CN=C5N)[C@H](O)[C@@H]3O)[C@@H](O)[C@H]2O)C=CC1
- CO2 (MNXM13; chebi:16526), CO2, charge 0, SMILES O=C=O
- H(+) (MNXM1; mnx:PROTON), H, charge 1, SMILES [H+]
- 2-Oxo-8-methylthiooctanoic acid (MNXM3821; chebi:80971), C9H16O3S, charge 0, SMILES CSCCCCCCC(=O)C(=O)O
- 3-(5'-Methylthio)pentylmalic acid (MNXM5506; chebi:80970), C10H18O5S, charge 0, SMILES CSCCCCCC(C(=O)O)C(O)C(=O)O
- NAD(+) (MNXM8; chebi:57540), C21H26N7O14P2, charge -1, SMILES NC(=O)C1=CC=C[N+]([C@@H]2O[C@H](COP(=O)([O-])OP(=O)([O-])OC[C@H]3O[C@@H](N4C=NC5=C4N=CN=C5N)[C@H](O)[C@@H]3O)[C@@H](O)[C@H]2O)=C1

The same reaction in each source database:
- KEGG: 3-(5'-Methylthio)pentylmalic acid + NAD+ <=> 2-Oxo-8-methylthiooctanoic acid + CO2 + NADH + H+
- MetaCyc: 3-[(5'-methylsulfanyl)pentyl]malate + NAD+ => 8-(methylsulfanyl)-2-oxooctanoate + CO2 + NADH
- ModelSEED: NAD + 3-(5'-Methylthio)pentylmalate = NADH + CO2 + 8-Methylthio-2-octanoic acid

Names: 3-(5'-methylthio)pentylmalate:NAD+ oxidoreductase (decarboxylating); 3-isopropylmalate dehydrogenase
EC numbers: 1.1.1.-; 1.1.1.85 (3-isopropylmalate dehydrogenase)
Source identifiers: KEGG R08636, MetaCyc RXNQT-4171, ModelSEED rxn43253
MetaNetX MNXR112156
